Subunit: LRRC8C
Organism: Homo sapiens

Complexes listed under this subunit:
- LRRC8A-LRRC8C complex: LRRC8A, LRRC8C [CORUM; PMID 26824658]
- LRRC8C x7 [PDB; PDB:8dxn, PDB:8dxo, PDB:9ezc, PDB:8dxp, PDB:8dxr, PDB:8dxq, PDB:8rts, PDB:9f16]